MNXR134467: reaction in the MetaNetX namespace

Reaction: 2-all-trans-hexaprenylphenol + CO2 = 3,4-dihydroxy-5-(all-trans-hexaprenyl)benzoate
Not balanced or not checked.
EC numbers: 4.1.1.-

The same reaction in each source database:
- ModelSEED rxn03225: 3-Hexaprenyl-4,5-dihydroxybenzoate = CO2 + 2-Hexaprenylphenol
